Reaction: formate (MNXM39) + Oxidized flavoprotein (MNXM729105) + estrone (MNXM734122) + H2O (WATER) = Reduced flavoprotein (MNXM728241) + 19-oxo-androst-4-ene-3,17-dione (MNXM733932) + O2 (MNXM735438)
Not balanced or not checked.
Compounds:
- formate (MNXM39; chebi:15740), CHO2, charge -1, SMILES [H]C(=O)[O-]
- Oxidized flavoprotein (MNXM729105; seedM:cpd12264)
- estrone (MNXM734122; chebi:17263), C18H22O2, charge 0, SMILES C[C@]12CC[C@@H]3C4=C(C=C(O)C=C4)CC[C@H]3[C@@H]1CCC2=O
- H2O (WATER; mnx:WATER), H2O, charge 0, SMILES [H]O[H]
- Reduced flavoprotein (MNXM728241; seedM:cpd12238)
- 19-oxo-androst-4-ene-3,17-dione (MNXM733932; chebi:799), C19H24O3, charge 0, SMILES C[C@]12CC[C@H]3[C@@H](CCC4=CC(=O)CC[C@@]43C=O)[C@@H]1CCC2=O
- O2 (MNXM735438; chebi:15379), O2, charge 0, SMILES O=O

The same reaction in each source database:
- ModelSEED: H2O + Formate + Estrone + Oxidized flavoprotein = O2 + 19-Oxoandrostendione + Reduced flavoprotein

Names: 19-oxoandrostenedione,reduced-flavoprotein:oxygen oxidoreductase (aromatizing, formate-forming); Aromatase; R02351; unspecific monooxygenase
EC numbers: 1.14.14.1 (unspecific monooxygenase)
Source identifiers: ModelSEED rxn11956
MetaNetX MNXR147631
